Candidate Homo sapiens genes, from OCR of the figure and alias matching: TLR4, IL1B, MYD88, NLRP3, MT-CO2

Caption: Mechanistic scheme of anti-inflammatory signaling pathways of KMU-470. LPS, lipopolysaccharide; TLR4, toll-like receptor 4; NF-κB, nuclear factor-κB; MyD88, myeloid differentiation factor 88; MAPKs, mitogen-activated protein kinases; IKK, inhibitor kappa B kinase, NO, nitric oxide; iNOS, inducible nitric oxide synthase; COX-2, cyclooxygenase-2; TNF-α, tumor necrosis factor; NRLP3, nod-like receptor family, pyrin domain containing 3; ASC, adaptor apoptosis-associated speck-like protein.
Paper: Anti-Inflammatory Effects of the Novel PIM Kinase Inhibitor KMU-470 in RAW 264.7 Cells through the TLR4-NF-κB-NLRP3 Pathway. Hye Suk Baek, et al. Int J Mol Sci. 2020 Jul;21(14):5138. PMC7403980, Figure 7
Pathway figure: Mechanistic scheme of anti-inflammatory signaling pathways of KMU-470
